POU3F1 (POU class 3 homeobox 1)
Homo sapiens, CollecTRI2

Regulator class: DNA-binding transcription factor
Content: signed links from curated resources and from text mining of abstracts (ExTRI2); counts in brackets are statements of an increase or a decrease

Activated targets (10):
- MYF5 (myogenic factor 5): ExTRI2; PMID 19100730
- SATB2 (SATB homeobox 2): ExTRI2; PMID 37601080
- SOX2 (SRY-box transcription factor 2): ExTRI2, TFactS; PMID 12136102, 26484290
- CRIP1 (cysteine rich protein 1): ExTRI2; PMID 12451123
- CRIP2 (cysteine rich protein 2): ExTRI2; PMID 12451123
- TCIRG1 (T cell immune regulator 1, ATPase H+ transporting V0 subunit a3): ExTRI2; PMID 8756659
- EGR2 (early growth response 2): ExTRI2, GEREDB (9 up, 0 down); PMID 11782409, 16311519, 19922439, 12198163, 21653862, 17959798, 22511272, 8954628 and 1 more
- CHRNA3 (cholinergic receptor nicotinic alpha 3 subunit): ExTRI2; PMID 8144606
- CNTF (ciliary neurotrophic factor): ExTRI2; PMID 16684879
- UGT1A1 (UDP glucuronosyltransferase family 1 member A1): ExTRI2 (2 up, 0 down); PMID 8144606

Repressed targets (12):
- CCDC6 (coiled-coil domain containing 6): ExTRI2; PMID 12451123
- GNRH1 (gonadotropin releasing hormone 1): ExTRI2, TRRUST, TFactS, GEREDB, DoRothEA_A (0 up, 2 down); PMID 9032292
- KRT14 (keratin 14): ExTRI2, GEREDB (0 up, 3 down); PMID 11429405, 7909356, 9242494
- MBP (myelin basic protein): ExTRI2, GEREDB (0 up, 3 down); PMID 7539003, 17959798
- MMP19 (matrix metallopeptidase 19): ExTRI2, GEREDB, NTNU Curated (0 up, 2 down); PMID 17195013
- MMP9 (matrix metallopeptidase 9): GEREDB; PMID 17195013
- MPZ (myelin protein zero): ExTRI2, GOA (0 up, 3 down); PMID 1705013, 7690239, 17959798
- PSORS1C2 (psoriasis susceptibility 1 candidate 2): ExTRI2; PMID 9242494
- TP63 (tumor protein p63): ExTRI2; PMID 25567987
- UTF1 (undifferentiated embryonic cell transcription factor 1): ExTRI2; PMID 15923625, 10409735
- WNT1 (Wnt family member 1): ExTRI2, GEREDB (0 up, 2 down); PMID 19527706
- ZFP42 (ZFP42 zinc finger protein): ExTRI2, NTNU Curated; PMID 9528758

Targets with no sign in the literature, given a positive sign by the database's default rules (12):
- ABL1 (ABL proto-oncogene 1, non-receptor tyrosine kinase): TFactS
- CAT (catalase): ExTRI2; PMID 31212703
- CD19 (CD19 molecule): ExTRI2; PMID 10559384
- CDH10 (cadherin 10): ExTRI2; PMID 24496616
- CDKN1A (cyclin dependent kinase inhibitor 1A): ExTRI2; PMID 31212703
- CXCR4 (C-X-C motif chemokine receptor 4): ExTRI2, NTNU Curated; PMID 14550764
- FABP7 (fatty acid binding protein 7): ExTRI2; PMID 21771320
- IVL (involucrin): NTNU Curated; PMID 17195013
- LSM10 (LSM10, U7 small nuclear RNA associated): ExTRI2; PMID 20687925
- PCDH10 (protocadherin 10): ExTRI2; PMID 24496616
- STK40 (serine/threonine kinase 40): ExTRI2; PMID 20687925
- TRPC5 (transient receptor potential cation channel subfamily C member 5): ExTRI2; PMID 34821086
